# ovary
Organism: Homo sapiens
Source: TFcensus, tissue

Members (17):
- BCL6, FOSL2, FOXN3, FOXO1, GATA6, JUND, MEIS1, NFIL3, NR2F2, NR4A2, OSR2, PBX3, PEG3, WT1, ZBTB16, ZIM2, ZNF331